Reaction: H(+) [side 1] + ADP [side 1] + neoagarooctaose [side 1] + phosphate [side 1] = ATP [side 1] + neoagarooctaose [side 2] + H2O [side 1]
Mass and charge balanced. Transport between compartments.
Compounds:
- H(+) (MNXM1; mnx:PROTON), H, charge 1, SMILES [H+]
- ADP (MNXM40333; chebi:456216), C10H12N5O10P2, charge -3, SMILES NC1=NC=NC2=C1N=CN2[C@@H]1O[C@H](COP(=O)([O-])OP(=O)([O-])[O-])[C@@H](O)[C@H]1O
- neoagarooctaose (MNXM739121; metacycM:CPD-13449), C48H74O37, charge 0, SMILES OC[C@H]1O[C@@H](O)[C@H](O)[C@@H](O[C@@H]2O[C@H]3CO[C@@H]([C@@H]2O)[C@@H]3O[C@@H]2O[C@H](CO)[C@H](O)[C@H](O[C@@H]3O[C@H]4CO[C@@H]([C@@H]3O)[C@@H]4O[C@@H]3O[C@H](CO)[C@H](O)[C@H](O[C@@H]4O[C@H]5CO[C@@H]([C@@H]4O)[C@@H]5O[C@@H]4O[C@H](CO)[C@H](O)[C@H](O[C@@H]5O[C@H]6CO[C@@H]([C@@H]5O)[C@@H]6O)[C@H]4O)[C@H]3O)[C@H]2O)[C@H]1O
- phosphate (MNXM9; chebi:43474), HO4P, charge -2, SMILES [H]OP(=O)([O-])[O-]
- ATP (MNXM3; chebi:30616), C10H12N5O13P3, charge -4, SMILES NC1=NC=NC2=C1N=CN2[C@@H]1O[C@H](COP(=O)([O-])OP(=O)([O-])OP(=O)([O-])[O-])[C@@H](O)[C@H]1O
- H2O (WATER; mnx:WATER), H2O, charge 0, SMILES [H]O[H]

The same reaction in each source database:
- ModelSEED: H2O [inside] + ATP [inside] + neoagarooctaose [outside] = ADP [inside] + Phosphate [inside] + H+ [inside] + neoagarooctaose [inside]

Names: ATP phosphohydrolase (disaccharide-importing); 3.6.3.18-RXN.ce.metaexp.CPD-13449_CPD-13449; oligosaccharide-transporting ATPase
EC numbers: 3.6.3.18 (Transferred entry: 7.5.2.2)
Source identifiers: ModelSEED rxn18538
MetaNetX MNXR174857
